Casini2022 - Methanothermobacter marburgensis Marburg (BioModels MODEL2211290003): Glycerol-3-Phosphate Biosynthesis, Lipid Biosynthesis
Organism: Methanothermobacter marburgensis str. Marburg
1 reaction.

- Glycerone phosphate, Dihydroxyacetone phosphate + Intracellular proton, H+_c + NADPH <=> sn-glycerol 3-phosphate, L-glycerol 3-phosphate, D-glycerol 1-phosphate, L-G3P + NADP+, coenzyme II in the cytosol. GpsA: Glycerol-3-phosphate dehydrogenase (NADP) (EC 1.1.1.94), no gene assigned.